OptFlux repository model iCyj826: Caprolactam degradation
Organism: an organism that the file does not name
1 reaction and 1 gene.
The model file names no subsystems; reactions are grouped by the subsystem or pathway that their identifiers have in BiGG, VMH, KEGG or MetaCyc, so a group may be only a fragment of its pathway.

1. epsilon-Caprolactone lactonohydrolase, EC 3.1.1.17
   H2O + 2-Oxepanone => H+ + 6-Hydroxyhexanoate  (cytosol)
   Genes: Cyan7822_6104